The Dispanin (Dispanin) Family (TC 8.A.58)
==========================================

Transporter Classification Database family. Class 8: Accessory Factors Involved in Transport; subclass 8.A: Auxiliary transport proteins.

The IFN-induced antiviral proteins disrupt intracellular cholesterol homeostasis and inhibit the entry of viruses to the host cell cytoplasm by preventing viral fusion with cholesterol depleted endosomes. They may inactivate new enveloped viruses and are active against multiple viruses, including influenza A virus, SARS coronavirus (SARS-CoV), Marburg virus (MARV), Ebola virus (EBOV), Dengue virus (DNV), West Nile virus (WNV), human immunodeficiency virus type 1 (HIV-1), herpes virus and vesicular stomatitis virus (VSV). They can inhibit influenza virus hemagglutinin protein-mediated viral entry, MARV and EBOV GP1,2-mediated viral entry, SARS-CoV S protein-mediated viral entry and VSV G protein-mediated viral entry (Narayana et al. 2015). They also play critical roles in the structural stability and function of vacuolar ATPases (v-ATPases) by establishing physical contact with the v-ATPase of endosomes which is required for the function of the V-ATPase to lower the pH in phagocytic endosomes, thus establishing an antiviral state (Kim et al. 2012). A 2 TMS domain in these proteins may be related to those in family 8.A.115 (preliminary observation).

Interferon-induced transmembrane (2 TMSs) proteins (IFITMs), collectively called dispanins, broadly inhibit virus infections, particularly at the viral entry level. However, despite this shared ability to inhibit fusion, IFITMs differ in the potency and breadth of viruses restricted. Differences in the range of viruses restricted by IFITM1 are regulated by a C-terminal non-canonical dibasic sorting signal KRXX that suppresses restriction of some viruses by governing its intracellular distribution (Li et al. 2015). Replacing the two basic residues with alanine (KR/AA) increased restriction of jaagsiekte sheep retrovirus and 10A1 amphotropic murine leukemia virus. Deconvolution microscopy revealed an altered subcellular distribution for KR/AA, with fewer molecules in LAMP1-positive lysosomes balanced by increased levels in CD63-positive multivesicular bodies, where jaagsiekte sheep retrovirus pseudovirions are colocalized. IFITM1 binds to cellular adaptor protein complex 3 (AP-3), an association that is lost when the dibasic motif is altered. Although knockdown of AP-3 itself decreases some virus entry, expression of parental IFITM1, but not its KR/AA mutant, potentiates inhibition of viral infections in AP-3 knockdown cells. IFITM1 adopts more than one membrane topology co-existing in cellular membranes. Because the C-terminal dibasic sorting signal is unique to human IFITM1, a species- and virus-specific antiviral effect of IFITMs may be novel and unique (Li et al. 2015). IFITM proteins broadly inhibit the entry of diverse pathogenic viruses, including Influenza A virus (IAV), Zika virus, HIV-1, and SARS coronaviruses by inhibiting virus-cell membrane fusion (Rahman et al. 2022).

Modulation of AMPA receptor (AMPAR) contents at synapses is thought to be an underlying molecular mechanism of memory and learning. AMPAR content at synapses is highly plastic and is regulated by numerous AMPAR accessory transmembrane proteins such as TARPs, cornichons, and CKAMPs. SynDIG (synapse differentiation-induced gene) defines a family of four genes (SynDIG1-4) expressed in distinct and overlapping patterns in the brain (Kirk et al. 2016). SynDIG1 is a transmembrane AMPAR-associated protein that regulates synaptic strength. The related protein, SynDIG4, [also known as Prrt1 (proline-rich transmembrane protein 1)] is a component of AMPAR complexes, but SynDIG1 and SynDIG4 have distinct yet overlapping patterns of expression in the central nervous system, with SynDIG4 having especially prominent expression in the hippocampus and particularly within CA1. In contrast to SynDIG1 and other traditional AMPAR auxiliary subunits, SynDIG4 is de-enriched at the postsynaptic density and colocalizes with extrasynaptic GluA1 puncta in primary dissociated neuronal cultures. Thus, although SynDIG4 shares sequence similarity with SynDIG1, it may act through a different mechanism as an auxiliary factor for extrasynaptic GluA1-containing AMPARs (Kirk et al. 2016).